# Matn1
Organism: Mus musculus
Protein name: Matrilin-1

Receptors in cell-cell communication lists:
- Itga1 (Integrin alpha-1): listed by Cain 2020, ConnectomeDB2025, LIANA mouse consensus, OmniPath ligrecextra, Skelly 2018; inferred from the human pair; PMID 10196235
- Itgb1 (Integrin beta-1): listed by Cain 2020, ConnectomeDB2025, LIANA mouse consensus, OmniPath ligrecextra, Skelly 2018; inferred from the human pair; PMID 10196235
- Ptprd (Receptor-type tyrosine-protein phosphatase delta): listed by Cain 2020, OmniPath ligrecextra, Skelly 2018